# References for The Multipore Transmembrane Ion Channel (MTM-IC) Family (TC 1.D.334)

Muraoka, T. (2018). Bio-inspired Multiblock Molecules for Membrane Functionalization. Biol Pharm Bull 41: 294-302.